Relations of Homo sapiens ATP7B in Comparative Toxicogenomics Database, through Pathway Commons
Gene-to-gene relations here were derived automatically, often by joining two papers through a shared chemical. They need not mean that one gene acts on the other.

ATP7B catalyses a step that follows the step catalysed by ATOX1 [PMID 17975309, 18779302, 21242307, 32278528]; ATP7A [PMID 11350187, 14985339, 15467011, 15923132, 17975309, 18779302 and 7 more]; CLDN3 [PMID 17975309, 18779302, 21242307, 23053666]; CLDN4 [PMID 17975309, 18779302, 21242307, 23053666]; MTHFR [PMID 17975309, 18779302, 21242307, 24583748]; SCO1 [PMID 17975309, 18779302, 21242307, 21563821]; SCO2 [PMID 17975309, 18779302, 21242307, 21563821, 23345593]; SELENBP1 [PMID 17975309, 18779302, 21242307, 23720494]; SLC31A1 [PMID 7626145, 8298639, 9207117, 9307043, 10728692, 11734551 and 6 more]; SLC31A2 [PMID 17975309, 18779302, 21242307, 24522273]; SMIM1 [PMID 17975309, 18779302, 21242307, 23720494].
ATP7B catalyses a step that precedes the step catalysed by ARF1 [PMID 16549536, 21034850, 24368744, 24522273, 32278528]; ATP7A [PMID 16397091, 16549536, 17975309, 18779302, 18779306, 19205902 and 4 more]; CLU [PMID 16549536, 21242307, 24368744, 24522273, 32278528]; GLRX [PMID 16549536, 24368744, 24522273, 24816595, 32278528]; GSTA1 [PMID 8886613, 9084911, 15946636, 24368744]; GSTA2 [PMID 9084911, 9877184, 15946636, 24368744]; GSTA4 [PMID 14727915, 24368744]; GSTM1 [PMID 6095330, 7826396, 8886613, 9084911, 9545290, 10973735 and 1 more]; GSTM2 [PMID 8924604, 10858281, 24368744]; GSTM3 [PMID 9545290, 24368744]; GSTP1 [PMID 7826396, 8886613, 9877184, 24368744]; GSTT1 [PMID 14727918, 24368744]; GSTZ1 [PMID 1846734, 24368744]; ITGAV [PMID 16549536, 24368744, 24522273, 25594011, 32278528]; MPO [PMID 24368744]; NGB [PMID 16549536, 19154338, 24368744, 24522273, 32278528]; PSEN1 [PMID 16549536, 21239495, 24368744, 24522273, 32278528]; SLC11A2 [PMID 16549536, 24368744, 24522273, 26067577, 32278528]; SLC31A1 [PMID 11391004, 12177073, 12501239, 12872841, 14976198, 15634647 and 26 more]; SLC31A2 [PMID 16549536, 17944601, 24368744, 24522273, 32278528]; STX5 [PMID 16549536, 21188142, 24368744, 24522273, 32278528].
ATP7B changes the state of A1BG [PMID 16549536, 23896426, 24368744, 24522273, 32278528]; A2M [PMID 16549536, 23896426, 24368744, 24522273, 32278528]; ABCC1 [PMID 15579473, 24368744]; ACTG1 [PMID 15359738, 16549536, 24368744, 24522273, 32278528]; ACY1 [PMID 15359738, 16549536, 24368744, 24522273, 32278528]; ADRB2 [PMID 16549536, 16567806, 24368744, 24522273, 32278528]; AFM [PMID 16549536, 23896426, 24368744, 24522273, 32278528]; AGT [PMID 16549536, 23896426, 24368744, 24522273, 32278528]; AHSG [PMID 16549536, 23896426, 24368744, 24522273, 32278528]; AKR1A1 [PMID 15359738, 16549536, 24368744, 24522273, 32278528]; AKR1B1 [PMID 11306073, 24368744]; ALB [PMID 11396981, 12434198, 14534351, 15359738, 16336266, 16549536 and 9 more]; ALDH1A1 [PMID 15359738, 16549536, 24368744, 24522273, 32278528]; ANXA1 [PMID 14534351, 16549536, 24368744, 24522273, 32278528]; ANXA4 [PMID 14534351, 15359738, 16549536, 24368744, 24522273, 32278528]; ANXA5 [PMID 15359738, 16549536, 24368744, 24522273, 32278528]; AOC1 [PMID 12072962, 16549536, 24368744, 24522273, 32278528]; APCS [PMID 16549536, 23896426, 24368744, 24522273, 32278528]; APLP1 [PMID 16549536, 24368744, 24522273, 24855651, 32278528]; APLP2 [PMID 11784781, 16549536, 17396163, 24368744, 24522273, 24855651 and 1 more]; APOA1 [PMID 16549536, 23896426, 24368744, 24522273, 32278528]; APOA2 [PMID 16549536, 23896426, 24368744, 24522273, 32278528]; APOA4 [PMID 16549536, 23896426, 24368744, 24522273, 32278528]; APOB [PMID 16549536, 23896426, 24368744, 24522273, 32278528]; APOC2 [PMID 16549536, 23896426, 24368744, 24522273, 32278528].
ATP7B changes the state of APOC3 [PMID 16549536, 23896426, 24368744, 24522273, 32278528]; APOD [PMID 16549536, 23896426, 24368744, 24522273, 32278528]; APOE [PMID 16549536, 23896426, 24368744, 24522273, 32278528]; APOH [PMID 16549536, 23896426, 24368744, 24522273, 32278528]; APP [PMID 7913895, 11784781, 12192006, 12572668, 15699049, 16325427 and 25 more]; AS3MT [PMID 22955273, 24368744, 25349987]; ATF4 [PMID 24368744, 24515801]; ATOX1 [PMID 16549536, 16571664, 16873374, 22574136, 24056613, 24368744 and 5 more]; ATP7A [PMID 10841766, 16549536, 16873374, 22577880, 24368744, 24522273 and 1 more]; AZGP1 [PMID 16549536, 23896426, 24368744, 24522273, 32278528]; B2M [PMID 16513784, 16549536, 17254602, 24368744, 24522273, 32278528]; BDNF [PMID 16549536, 23135810, 24368744, 24522273, 32278528]; BID [PMID 16051694, 16219905, 16549536, 19888908, 21750178, 24368744 and 2 more]; C1QC [PMID 16549536, 23896426, 24368744, 24522273, 32278528]; C1S [PMID 16549536, 23896426, 24368744, 24522273, 32278528]; C3 [PMID 16549536, 23896426, 24368744, 24522273, 32278528]; C4B [PMID 16549536, 23896426, 24368744, 24522273, 32278528]; C4BPA [PMID 16549536, 23896426, 24368744, 24522273, 32278528]; C5 [PMID 16549536, 23896426, 24368744, 24522273, 32278528]; C6 [PMID 16549536, 23896426, 24368744, 24522273, 32278528]; C8B [PMID 16549536, 23896426, 24368744, 24522273, 32278528]; C9 [PMID 16549536, 23896426, 24368744, 24522273, 32278528]; CALR [PMID 15359738, 16549536, 24368744, 24522273, 32278528]; CASP3 [PMID 12140745, 16549536, 18594523, 23793354, 24036456, 24368744 and 3 more]; CASP7 [PMID 24368744, 24515801].
ATP7B changes the state of CASP8 [PMID 24368744, 24515801]; CASP9 [PMID 16549536, 24368744, 24522273, 29115570, 32278528]; CCL2 [PMID 10919993, 24368744]; CCL3 [PMID 19888908, 23355332]; CCL5 [PMID 10919993, 16549536, 21963154, 24368744, 24522273, 32278528]; CCS [PMID 15736924, 16549536, 21722094, 24368744, 24522273, 25673218 and 1 more]; CFB [PMID 16549536, 23896426, 24368744, 24522273, 32278528]; CFH [PMID 16549536, 23896426, 24368744, 24522273, 32278528]; CFI [PMID 16549536, 23896426, 24368744, 24522273, 32278528]; CFL1 [PMID 15359738, 16549536, 24368744, 24522273, 32278528]; CLEC3B [PMID 16549536, 23896426, 24368744, 24522273, 32278528]; CLIC1 [PMID 15359738, 16549536, 24368744, 24522273, 32278528]; CLU [PMID 16549536, 23896426, 24368744, 24522273, 32278528]; CP [PMID 16549536, 16842975, 17242517, 23896426, 24368744, 24522273 and 1 more]; CXCL8 [PMID 10919993, 16549536, 20457211, 22981796, 24368744, 24522273 and 1 more]; CYB5R3 [PMID 15359738, 16549536, 24368744, 24522273, 32278528]; CYP3A4 [PMID 18206979, 24368744]; DDT [PMID 14534351, 16549536, 24368744, 24522273, 32278528]; DGCR8 [PMID 19888908, 21454614]; EEF1A1 [PMID 14534351, 16549536, 24368744, 24522273, 32278528]; EIF4A1 [PMID 15359738, 16549536, 24368744, 24522273, 32278528]; EIF6 [PMID 14534351, 16549536, 24368744, 24522273, 32278528]; ENO1 [PMID 15359738, 16549536, 24368744, 24522273, 32278528]; F2 [PMID 16549536, 23896426, 24368744, 24522273, 32278528]; F8 [PMID 11513607, 16549536, 24368744, 24522273, 32278528].
ATP7B changes the state of FGF1 [PMID 16262243, 16549536, 24368744, 24522273, 32278528]; FN1 [PMID 16549536, 23896426, 24368744, 24522273, 32278528]; GAPDH [PMID 14534351, 15359738, 16549536, 21827172, 24368744, 24522273 and 1 more]; GC [PMID 16549536, 23896426, 24368744, 24522273, 32278528]; GLRA1 [PMID 16549536, 16842826, 24368744, 24522273, 32278528]; GLRX [PMID 16549536, 24368744, 24522273, 24522867, 32278528]; GOT1 [PMID 15359738, 16549536, 24368744, 24522273, 32278528]; GPI [PMID 15359738, 16549536, 24368744, 24522273, 32278528]; GSN [PMID 16549536, 23896426, 24368744, 24522273, 32278528]; GSR [PMID 15359738, 16549536, 24368744, 24522273, 32278528]; GSS [PMID 15359738, 16549536, 24368744, 24522273, 32278528]; GSTA1 [PMID 12147362, 24368744]; GSTA3 [PMID 15454730, 15595823, 24368744]; GSTM1 [PMID 22085405, 24368744]; GSTZ1 [PMID 9396740, 11327815, 12852784, 15173170, 24368744]; GUCY1A1 [PMID 15878710, 19888908, 22171090]; GUCY1B1 [PMID 15878710, 19888908, 22171090]; H1-5 [PMID 14534351, 16549536, 24368744, 24522273, 32278528]; HBA1 [PMID 16549536, 23896426, 24368744, 24522273, 32278528]; HBA2 [PMID 16549536, 23896426, 24368744, 24522273, 32278528]; HBB [PMID 16549536, 23896426, 24368744, 24522273, 32278528]; HDGF [PMID 14534351, 15359738, 16549536, 24368744, 24522273, 32278528]; HEPHL1 [PMID 16549536, 20685892, 24368744, 24522273, 32278528]; HNRNPA2B1 [PMID 15359738, 16549536, 24368744, 24522273, 32278528]; HNRNPH1 [PMID 15359738, 16549536, 24368744, 24522273, 32278528].
ATP7B changes the state of HNRNPH3 [PMID 15359738, 16549536, 24368744, 24522273, 32278528]; HNRNPK [PMID 15359738, 16549536, 24368744, 24522273, 32278528]; HNRNPL [PMID 15359738, 16549536, 24368744, 24522273, 32278528]; HP [PMID 16549536, 23896426, 24368744, 24522273, 32278528]; HPR [PMID 16549536, 23896426, 24368744, 24522273, 32278528]; HPX [PMID 16549536, 23896426, 24368744, 24522273, 32278528]; HRAS [PMID 9345283, 10334203, 11275476, 16549536, 24368744, 24522273 and 1 more]; HRG [PMID 16549536, 23896426, 24368744, 24522273, 32278528]; HSP90AA1 [PMID 15359738, 16549536, 24368744, 24522273, 32278528]; HSP90B1 [PMID 14534351, 16549536, 24368744, 24522273, 32278528]; HSPA5 [PMID 14534351, 15359738, 16549536, 24368744, 24522273, 32278528]; HSPA8 [PMID 14534351, 15359738, 16549536, 24368744, 24522273, 32278528]; HSPD1 [PMID 14534351, 15359738, 16549536, 24368744, 24522273, 32278528]; HTT [PMID 16549536, 17396163, 24368744, 24522273, 32278528]; IAPP [PMID 16549536, 23793354, 24368744, 24522273, 32278528]; IDH3A [PMID 15359738, 16549536, 24368744, 24522273, 32278528]; IFNG [PMID 17079650, 18214930, 24368744]; IGFALS [PMID 16549536, 23896426, 24368744, 24522273, 32278528]; IGH [PMID 16549536, 23896426, 24368744, 24522273, 32278528]; IGHG1 [PMID 16549536, 23896426, 24368744, 24522273, 32278528]; IGHG4 [PMID 16549536, 23896426, 24368744, 24522273, 32278528]; IGHM [PMID 16549536, 23896426, 24368744, 24522273, 32278528]; IGKV3-20 [PMID 16549536, 23896426, 24368744, 24522273, 32278528]; IGL [PMID 16549536, 23896426, 24368744, 24522273, 32278528]; IGLV3-21 [PMID 16549536, 23896426, 24368744, 24522273, 32278528].
ATP7B changes the state of IL10 [PMID 18214930, 24368744]; IL13 [PMID 17079650, 18214930, 24368744]; IL1B [PMID 2107032, 16549536, 19888908, 23355332, 24368744, 24522273 and 1 more]; IL4 [PMID 18214930, 24368744]; IL6 [PMID 2107032, 16549536, 17079650, 23285694, 24368744, 24522273 and 1 more]; ITIH1 [PMID 16549536, 23896426, 24368744, 24522273, 32278528]; ITIH2 [PMID 16549536, 23896426, 24368744, 24522273, 32278528]; ITIH4 [PMID 16549536, 23896426, 24368744, 24522273, 32278528]; KLRB1 [PMID 16549536, 21429825, 24368744, 24522273, 32278528]; KNG1 [PMID 16549536, 23896426, 24368744, 24522273, 32278528]; KRT1 [PMID 16549536, 23896426, 24368744, 24522273, 32278528]; KRT10 [PMID 16549536, 23896426, 24368744, 24522273, 32278528]; KRT2 [PMID 16549536, 23896426, 24368744, 24522273, 32278528]; KRT8 [PMID 14534351, 16549536, 24368744, 24522273, 32278528]; KRT9 [PMID 16549536, 23896426, 24368744, 24522273, 32278528]; LATS1 [PMID 16549536, 24368744, 24522273, 32278528, 35027733]; LATS2 [PMID 16549536, 24368744, 24522273, 32278528, 35027733]; LDHA [PMID 15359738, 16549536, 24368744, 24522273, 32278528]; LRG1 [PMID 16549536, 23896426, 24368744, 24522273, 32278528]; LUM [PMID 16549536, 23896426, 24368744, 24522273, 32278528]; LYAR [PMID 15359738, 16549536, 24368744, 24522273, 32278528]; LYZ [PMID 19888908, 23355332]; MMP2 [PMID 15147517, 24368744]; MMP9 [PMID 15147517, 17015178, 24368744]; MT3 [PMID 12072966, 12911326, 15461142, 15755312, 15782327, 16549536 and 5 more].
ATP7B changes the state of MTF1 [PMID 16549536, 22057392, 24368744, 24522273, 32278528]; NEIL1 [PMID 16549536, 20622253, 24368744, 24522273, 32278528]; NEIL2 [PMID 16549536, 20622253, 24368744, 24522273, 32278528]; NFKB1 [PMID 17640567, 24368744]; NME1 [PMID 14534351, 15359738, 16549536, 24368744, 24522273, 32278528]; P4HB [PMID 14534351, 15359738, 16549536, 24368744, 24522273, 32278528]; PARK7 [PMID 16549536, 23792957, 24368744, 24522273, 32278528]; PARP1 [PMID 14660655, 16112521, 16549536, 23033007, 24036456, 24368744 and 5 more]; PDIA3 [PMID 14534351, 15359738, 16549536, 24368744, 24522273, 32278528]; PEBP1 [PMID 15359738, 16549536, 24368744, 24522273, 32278528]; PFN1 [PMID 14534351, 16549536, 24368744, 24522273, 32278528]; PGAM1 [PMID 15359738, 16549536, 24368744, 24522273, 32278528]; PGK1 [PMID 15359738, 16549536, 24368744, 24522273, 32278528]; PGLYRP2 [PMID 16549536, 23896426, 24368744, 24522273, 32278528]; PKM [PMID 15359738, 16549536, 24368744, 24522273, 32278528]; PLAT [PMID 11681624, 16549536, 24368744, 24522273, 32278528]; PLG [PMID 16549536, 23896426, 24368744, 24522273, 32278528]; PON1 [PMID 16549536, 23896426, 24368744, 24522273, 32278528]; PPBP [PMID 16549536, 23896426, 24368744, 24522273, 32278528]; PPIA [PMID 15359738, 16549536, 24368744, 24522273, 32278528]; PRDX1 [PMID 14534351, 15359738, 16549536, 24368744, 24522273, 32278528]; PRDX2 [PMID 15359738, 16549536, 24368744, 24522273, 32278528]; PRDX6 [PMID 15359738, 16549536, 24368744, 24522273, 32278528]; PRL [PMID 6197504, 16549536, 24368744, 24522273, 32004626, 32278528]; PRLR [PMID 6197504, 16549536, 24368744, 24522273, 32278528].
ATP7B changes the state of PRNP [PMID 12482851, 12500977, 12572668, 12878182, 14519758, 14703517 and 23 more]; PSME1 [PMID 15359738, 16549536, 24368744, 24522273, 32278528]; PTGES3 [PMID 15359738, 16549536, 24368744, 24522273, 32278528]; PTK2 [PMID 12140745, 14660655, 16051694, 16549536, 16672322, 17640567 and 8 more]; RACK1 [PMID 15359738, 16549536, 24368744, 24522273, 32278528]; RANBP1 [PMID 15359738, 16549536, 24368744, 24522273, 32278528]; RELA [PMID 17640567, 24368744]; RPS2 [PMID 15359738, 16549536, 24368744, 24522273, 32278528]; RPSA [PMID 15359738, 16549536, 24368744, 24522273, 32278528]; S100A13 [PMID 16262243, 16549536, 16766622, 24368744, 24522273, 32278528]; S100A2 [PMID 16549536, 21924240, 24368744, 24522273, 32278528]; S100A4 [PMID 16549536, 21924240, 24368744, 24522273, 32278528]; S100A8 [PMID 14534351, 16549536, 24368744, 24522273, 32278528]; SCO1 [PMID 16549536, 16735468, 17182746, 24368744, 24522273, 32278528]; SERPINA1 [PMID 16549536, 23896426, 24368744, 24522273, 32278528]; SERPINA3 [PMID 16549536, 23896426, 24368744, 24522273, 32278528]; SERPINA4 [PMID 16549536, 23896426, 24368744, 24522273, 32278528]; SERPINA6 [PMID 16549536, 23896426, 24368744, 24522273, 32278528]; SERPINA7 [PMID 16549536, 23896426, 24368744, 24522273, 32278528]; SERPINC1 [PMID 16549536, 23896426, 24368744, 24522273, 32278528]; SERPIND1 [PMID 16549536, 23896426, 24368744, 24522273, 32278528]; SERPINE1 [PMID 11681624, 16549536, 21280128, 24368744, 24522273, 32278528]; SERPINF1 [PMID 16549536, 23896426, 24368744, 24522273, 32278528]; SERPINF2 [PMID 16549536, 23896426, 24368744, 24522273, 32278528]; SERPING1 [PMID 16549536, 23896426, 24368744, 24522273, 32278528].
ATP7B changes the state of SF3A2 [PMID 15359738, 16549536, 24368744, 24522273, 32278528]; SFPQ [PMID 15359738, 16549536, 24368744, 24522273, 32278528]; SIRT1 [PMID 24368744]; SNCA [PMID 16549536, 22355530, 24368744, 24522273, 32278528]; SOD1 [PMID 10889018, 11675877, 12127151, 12237469, 12514262, 15096637 and 9 more]; SRSF1 [PMID 15359738, 16549536, 24368744, 24522273, 32278528]; STIP1 [PMID 15359738, 16549536, 24368744, 24522273, 32278528]; SYT1 [PMID 16262243, 16549536, 24368744, 24522273, 32278528]; TAC3 [PMID 16549536, 23875773, 24368744, 24522273, 32278528]; TF [PMID 14534351, 15359738, 16549536, 21429825, 21792595, 23896426 and 3 more]; TKT [PMID 15359738, 16549536, 24368744, 24522273, 32278528]; TNF [PMID 2107032, 16549536, 17079650, 19888908, 23355332, 24368744 and 2 more]; TP53 [PMID 10334203, 11275476, 12807757, 16246896, 16549536, 24368744 and 2 more]; TTR [PMID 16549536, 17630783, 23896426, 24368744, 24522273, 32278528]; TUBB [PMID 15359738, 16549536, 24368744, 24522273, 32278528]; UGDH [PMID 15359738, 16549536, 24368744, 24522273, 32278528]; VIM [PMID 14534351, 16549536, 24368744, 24522273, 32278528]; VTN [PMID 16549536, 23896426, 24368744, 24522273, 32278528]; YWHAB [PMID 15359738, 16549536, 24368744, 24522273, 32278528].
ATP7B controls consumption of chelidonine [PMID 24368744]; ethanol [PMID 24368744].
ATP7B controls expression of CP; HMOX1 [PMID 24892424]; MT1X [PMID 24892424]; VEGFA [PMID 24368744].
ATP7B controls production of Copper [PMID 16549536, 24368744, 24522273, 32278528]; HEME [PMID 19888908]; glutathione [PMID 24368744]; protoporphyrin [PMID 19888908].
ATP7B has its expression controlled by AR [PMID 25320179]; NOG [PMID 27188386].
ATP7B has its state changed by AKR1C3 [PMID 21242307, 21910479]; AKR7A2 [PMID 21242307, 21910479]; ALB [PMID 11961005, 21242307]; ALOX5 [PMID 10698703, 21242307]; AOC3 [PMID 16081681, 21242307]; APP [PMID 12192006, 21242307, 24276282]; ATOX1 [PMID 16571664, 16632204, 16939419, 20032459, 20799727, 21084060 and 2 more]; ATP7A [PMID 11350187, 14985339, 15467011, 15923132, 16571664, 16632204 and 13 more]; CAT [PMID 7491977, 9825118, 11297530, 11641398, 18930813, 19231354 and 7 more]; CLDN3 [PMID 16571664, 16632204, 16939419, 20032459, 20799727, 21084060 and 2 more]; CLDN4 [PMID 16571664, 16632204, 16939419, 20032459, 20799727, 21084060 and 2 more]; CLU; CSF2 [PMID 21242307, 37871686]; CYP1A1 [PMID 21242307, 25061110]; CYP1A2 [PMID 21242307, 25061110]; CYP2C9 [PMID 21242307, 25061110]; CYP2D6 [PMID 21242307, 25061110]; CYP2E1 [PMID 21242307, 25061110]; CYP3A4 [PMID 21242307, 25061110]; CYP4A11 [PMID 21242307, 25061110]; DCXR [PMID 21242307, 28595002]; GPX1 [PMID 8824885, 21242307]; HTN3 [PMID 18975018, 21242307]; IAPP [PMID 21242307, 23793354]; IFNG [PMID 21242307, 24518246].
ATP7B has its state changed by IGF1 [PMID 21242307, 22843358]; IL13 [PMID 21242307, 24518246]; IL1B [PMID 10802230, 21242307]; INS [PMID 21242307, 22031853]; MTHFR [PMID 16571664, 16632204, 16939419, 20032459, 20799727, 21084060 and 2 more]; NQO1 [PMID 9343371, 15044633, 21242307]; POR [PMID 20561902, 21215309, 21242307, 25061110, 27558805, 29058724]; PRDX1 [PMID 21242307]; PRKCD [PMID 21242307, 25523949]; PRNP [PMID 17112476, 21242307]; SCO1 [PMID 16571664, 16632204, 16939419, 20032459, 20799727, 21084060 and 2 more]; SCO2 [PMID 16571664, 16632204, 16939419, 20032459, 20799727, 21084060 and 3 more]; SELENBP1 [PMID 16571664, 16632204, 16939419, 20032459, 20799727, 21084060 and 2 more]; SIRT6 [PMID 21242307, 36356655]; SLC31A1 [PMID 15634647, 16571664, 16632204, 16847145, 16939419, 19509135 and 7 more]; SLC31A2 [PMID 16571664, 16632204, 16939419, 20032459, 20799727, 21084060 and 2 more]; SLC45A4 [PMID 21242307, 29058724]; SMIM1 [PMID 16571664, 16632204, 16939419, 20032459, 20799727, 21084060 and 2 more]; SNCA [PMID 21242307]; SOD1 [PMID 8824885, 21242307]; SOD2 [PMID 10464329, 11297530, 12538496, 16162655, 16910777, 18930813 and 5 more]; TNF [PMID 7534305, 9374527, 10802230, 12723939, 19608869, 20978231 and 1 more]; VEGFA [PMID 21242307, 31162603].
ATP7B is affected by (-)-epigallocatechin 3-gallate [PMID 22079256]; 1,1'-azobis(N,N-dimethylformamide) [PMID 21242307]; 17beta-estradiol [PMID 20660070]; 17beta-hydroxy-17-methylestra-4,9,11-trien-3-one [PMID 25320179]; 2,3,7,8-tetrachlorodibenzodioxine [PMID 21632981, 32109520]; 4,4'-sulfonyldiphenol [PMID 31601247]; ATP [PMID 19405516, 20964302]; Aflatoxin B2 alpha [PMID 30157460]; CH-223191 [PMID 29704546]; Copper [PMID 10982773, 11157799, 11677246, 12228238, 14998371, 16939419 and 9 more]; D-penicillamine [PMID 21242307, 24368744]; FR900359 [PMID 37730182]; Manganese [PMID 19405516]; N(alpha)-methyl-L-tryptophan [PMID 31054353]; N-benzyloxycarbonyl-L-leucyl-L-leucyl-L-leucinal [PMID 21189263]; acrylamide [PMID 32763439]; aflatoxin B1 [PMID 20106945, 27153756]; all-trans-retinoic acid [PMID 33167477]; ammonium chloride [PMID 21242307]; aristolochic acid A [PMID 33212167]; bathocuproine disulfonic acid [PMID 21242307]; benzo[a]pyrene [PMID 27901495, 30157460, 32234424]; benzo[e]pyrene [PMID 30157460]; beta-naphthoflavone [PMID 32858204]; bisphenol A [PMID 28505145, 31601247].
ATP7B is affected by brefeldin A [PMID 10982773]; cadmium atom [PMID 26472158]; carboplatin; cisplatin [PMID 21406592]; copper(II) chloride [PMID 16799059, 20566629, 21242307, 24343273]; copper(II) oxide [PMID 24343273, 24815816]; copper(II) sulfate [PMID 19549813, 24815816]; cyclosporin A [PMID 20106945, 25562108]; cytarabine [PMID 21198554]; dorsomorphin [PMID 27188386]; doxorubicin [PMID 29803840]; folic acid [PMID 21867686]; hydrogen peroxide [PMID 20044591, 21242307]; lead(0) [PMID 28903495]; magnesium atom [PMID 19405516]; menadione [PMID 20044591]; methapyrilene [PMID 30157460]; methylmercury chloride [PMID 23179753]; nickel atom [PMID 25583101]; nocodazole [PMID 10982773]; oxaliplatin [PMID 16773204]; ozone [PMID 35430440]; paracetamol [PMID 25704631]; paraquat [PMID 34097952]; phenylmercury acetate [PMID 26272509, 27188386].
ATP7B is affected by phorbol 13-acetate 12-myristate [PMID 21189263]; potassium chromate [PMID 22079256]; progesterone [PMID 20660070]; quercetin [PMID 21632981]; sodium arsenite [PMID 28589171]; tetrathiomolybdate(2-) [PMID 37290678]; triclosan [PMID 30510588]; valproic acid [PMID 24935251, 29154799]; zinc dichloride [PMID 18947441]; zinc sulfate [PMID 24368744]; zoledronic acid [PMID 24714768].
ATP7B is in a complex with ATOX1; CLU.